Resveratrol (part 10 of 38)
Homo sapiens, Comparative Toxicogenomics Database, MeSH D000077185

- [Resveratrol results in decreased activity of MTOR protein] which results in decreased expression of DDIT3 protein (PMID 21321189)
- thermozymocidin inhibits the reaction [Resveratrol results in increased expression of DDIT3 protein] (PMID 24264887)
- [Coumestrol co-treated with Resveratrol] results in decreased expression of DDIT4 mRNA (PMID 19167446)
- [Plant Extracts co-treated with Resveratrol] results in decreased expression of DDN mRNA (PMID 23557933)
- [Plant Extracts co-treated with Resveratrol] results in decreased expression of DDR1 mRNA (PMID 23557933)
- [Plant Extracts co-treated with Resveratrol] results in increased expression of DDX1 mRNA (PMID 23557933)
- [Plant Extracts co-treated with Resveratrol] results in increased expression of DDX10 mRNA (PMID 23557933)
- [Plant Extracts co-treated with Resveratrol] results in increased expression of DDX19A mRNA (PMID 23557933)
- [Plant Extracts co-treated with Resveratrol] results in increased expression of DDX20 mRNA (PMID 23557933)
- [Lipopolysaccharides co-treated with Resveratrol] results in decreased expression of DDX21 mRNA (PMID 26667767)
- [Plant Extracts co-treated with Resveratrol] results in increased expression of DDX21 mRNA (PMID 23557933)
- [Plant Extracts co-treated with Resveratrol] results in increased expression of DDX23 mRNA (PMID 23557933)
- [Plant Extracts co-treated with Resveratrol] results in increased expression of DDX27 mRNA (PMID 23557933)
- [Plant Extracts co-treated with Resveratrol] results in increased expression of DDX3X mRNA (PMID 23557933)
- [Plant Extracts co-treated with Resveratrol] results in increased expression of DDX42 mRNA (PMID 23557933)
- [Plant Extracts co-treated with Resveratrol] results in increased expression of DDX46 mRNA (PMID 23557933)
- [Plant Extracts co-treated with Resveratrol] results in decreased expression of DDX53 mRNA (PMID 23557933)
- [Plant Extracts co-treated with Resveratrol] results in decreased expression of DDX54 mRNA (PMID 23557933)
- [Plant Extracts co-treated with Resveratrol] results in increased expression of DDX55 mRNA (PMID 23557933)
- [Plant Extracts co-treated with Resveratrol] results in increased expression of DDX60 mRNA (PMID 23557933)
- [Plant Extracts co-treated with Resveratrol] results in increased expression of DECR1 mRNA (PMID 23557933)
- [Plant Extracts co-treated with Resveratrol] results in decreased expression of DEFA5 mRNA (PMID 23557933)
- [Plant Extracts co-treated with Resveratrol] results in decreased expression of DEFB108B mRNA (PMID 23557933)
- [Plant Extracts co-treated with Resveratrol] results in decreased expression of DEFB113 mRNA (PMID 23557933)
- [Plant Extracts co-treated with Resveratrol] results in decreased expression of DEFB123 mRNA (PMID 23557933)
- [Plant Extracts co-treated with Resveratrol] results in decreased expression of DEFB125 mRNA (PMID 23557933)
- [Plant Extracts co-treated with Resveratrol] results in decreased expression of DEFB132 mRNA (PMID 23557933)
- [Plant Extracts co-treated with Resveratrol] results in decreased expression of DEFB136 mRNA (PMID 23557933)
- [Plant Extracts co-treated with Resveratrol] results in increased expression of DEFB136 mRNA (PMID 23557933)
- [Resveratrol results in increased activity of SIRT1 protein] which results in increased expression of DEFB4A mRNA (PMID 24894820)
- [Plant Extracts co-treated with Resveratrol] results in increased expression of DEGS1 mRNA (PMID 23557933)
- [Plant Extracts co-treated with Resveratrol] results in decreased expression of DEGS2 mRNA (PMID 23557933)
- [Coumestrol co-treated with Resveratrol] results in increased expression of DEK mRNA (PMID 19167446)
- [Plant Extracts co-treated with Resveratrol] results in increased expression of DENND10 mRNA (PMID 23557933)
- [Plant Extracts co-treated with Resveratrol] results in increased expression of DENND11 mRNA (PMID 23557933)
- [Plant Extracts co-treated with Resveratrol] results in decreased expression of DENND2C mRNA (PMID 23557933)
- [Plant Extracts co-treated with Resveratrol] results in increased expression of DENND3 mRNA (PMID 23557933)
- [Coumestrol co-treated with Resveratrol] results in increased expression of DEPDC1 mRNA (PMID 19167446)
- [Coumestrol co-treated with Resveratrol] results in increased expression of DEPTOR mRNA (PMID 19167446)
- [Coumestrol co-treated with Resveratrol] results in increased expression of DERA mRNA (PMID 19167446)
- [Plant Extracts co-treated with Resveratrol] results in increased expression of DERA mRNA (PMID 23557933)
- [Plant Extracts co-treated with Resveratrol] results in decreased expression of DES mRNA (PMID 23557933)
- [Plant Extracts co-treated with Resveratrol] results in decreased expression of DESI1 mRNA (PMID 23557933)
- [Plant Extracts co-treated with Resveratrol] results in decreased expression of DGAT2L6 mRNA (PMID 23557933)
- [Plant Extracts co-treated with Resveratrol] results in increased expression of DGKE mRNA (PMID 23557933)
- [Plant Extracts co-treated with Resveratrol] results in increased expression of DGKH mRNA (PMID 23557933)
- [Plant Extracts co-treated with Resveratrol] results in decreased expression of DGKZ mRNA (PMID 23557933)
- [Coumestrol co-treated with Resveratrol] results in increased expression of DHCR7 mRNA (PMID 19167446)
- [Coumestrol co-treated with Resveratrol] results in increased expression of DHFR mRNA (PMID 19167446)
- [Plant Extracts co-treated with Resveratrol] results in increased expression of DHODH mRNA (PMID 23557933)
- [Coumestrol co-treated with Resveratrol] results in increased expression of DHRS2 mRNA (PMID 19167446)
- [Plant Extracts co-treated with Resveratrol] results in increased expression of DHX15 mRNA (PMID 23557933)
- [Plant Extracts co-treated with Resveratrol] results in increased expression of DHX32 mRNA (PMID 23557933)
- [Plant Extracts co-treated with Resveratrol] results in increased expression of DHX33 mRNA (PMID 23557933)
- [Plant Extracts co-treated with Resveratrol] results in increased expression of DHX35 mRNA (PMID 23557933)
- [Plant Extracts co-treated with Resveratrol] results in increased expression of DHX36 mRNA (PMID 23557933)
- [Plant Extracts co-treated with Resveratrol] results in increased expression of DHX38 mRNA (PMID 23557933)
- [Plant Extracts co-treated with Resveratrol] results in increased expression of DHX57 mRNA (PMID 23557933)
- [Plant Extracts co-treated with Resveratrol] results in increased expression of DHX9 mRNA (PMID 23557933)
- [Resveratrol co-treated with Paclitaxel] affects the localization of DIABLO protein (PMID 14749477)
- [Plant Extracts co-treated with Resveratrol] results in increased expression of DIAPH2 mRNA (PMID 23557933)
- [Plant Extracts co-treated with Resveratrol] results in increased expression of DIAPH2-AS1 mRNA (PMID 23557933)
- [Coumestrol co-treated with Resveratrol] results in increased expression of DIAPH3 mRNA (PMID 19167446)
- [Plant Extracts co-treated with Resveratrol] results in increased expression of DICER1 mRNA (PMID 23557933)
- [Plant Extracts co-treated with Resveratrol] results in increased expression of DIMT1L mRNA (PMID 23557933)
- [Plant Extracts co-treated with Resveratrol] results in decreased expression of DIO3 mRNA (PMID 23557933)
- [Plant Extracts co-treated with Resveratrol] results in increased expression of DIP2B mRNA (PMID 23557933)
- [Plant Extracts co-treated with Resveratrol] results in decreased expression of DIP2C-AS1 mRNA (PMID 23557933)
- [Plant Extracts co-treated with Resveratrol] results in decreased expression of DIPK1C mRNA (PMID 23557933)
- [Plant Extracts co-treated with Resveratrol] results in increased expression of DIPK2A mRNA (PMID 23557933)
- [Plant Extracts co-treated with Resveratrol] results in decreased expression of DIRAS2 mRNA (PMID 23557933)
- [Plant Extracts co-treated with Resveratrol] results in decreased expression of DIRC1 mRNA (PMID 23557933)
- [Plant Extracts co-treated with Resveratrol] results in increased expression of DIS3 mRNA (PMID 23557933)
- [Plant Extracts co-treated with Resveratrol] results in increased expression of DIS3L mRNA (PMID 23557933)
- [Plant Extracts co-treated with Resveratrol] results in decreased expression of DISP2 mRNA (PMID 23557933)
- [Coumestrol co-treated with Resveratrol] results in increased expression of DKC1 mRNA (PMID 19167446)
- [Plant Extracts co-treated with Resveratrol] results in increased expression of DKC1 mRNA (PMID 23557933)
- [Plant Extracts co-treated with Resveratrol] results in increased expression of DKK3 mRNA (PMID 23557933)
- [Plant Extracts co-treated with Resveratrol] results in increased expression of DLD mRNA (PMID 23557933)
- [Coumestrol co-treated with Resveratrol] results in increased expression of DLEU2L mRNA (PMID 19167446)
- [Plant Extracts co-treated with Resveratrol] results in decreased expression of DLGAP4 mRNA (PMID 23557933)
- [Coumestrol co-treated with Resveratrol] results in increased expression of DLGAP5 mRNA (PMID 19167446)
- [Plant Extracts co-treated with Resveratrol] results in decreased expression of DLK1 mRNA (PMID 23557933)
- [Plant Extracts co-treated with Resveratrol] results in decreased expression of DLK2 mRNA (PMID 23557933)
- [Plant Extracts co-treated with Resveratrol] results in decreased expression of DLL3 mRNA (PMID 23557933)
- [Plant Extracts co-treated with Resveratrol] results in decreased expression of DLL4 mRNA (PMID 23557933)
- [Plant Extracts co-treated with Resveratrol] results in decreased expression of DLSTP1 mRNA (PMID 23557933)
- [Plant Extracts co-treated with Resveratrol] results in increased expression of DLSTP1 mRNA (PMID 23557933)
- [Plant Extracts co-treated with Resveratrol] results in decreased expression of DLX1 mRNA (PMID 23557933)
- [Plant Extracts co-treated with Resveratrol] results in decreased expression of DLX2 mRNA (PMID 23557933)
- [Plant Extracts co-treated with Resveratrol] results in decreased expression of DLX3 mRNA (PMID 23557933)
- [Plant Extracts co-treated with Resveratrol] results in decreased expression of DLX4 mRNA (PMID 23557933)
- [Plant Extracts co-treated with Resveratrol] results in decreased expression of DLX6 mRNA (PMID 23557933)
- [Plant Extracts co-treated with Resveratrol] results in decreased expression of DMAC1 mRNA (PMID 23557933)
- [Plant Extracts co-treated with Resveratrol] results in increased expression of DMAC1 mRNA (PMID 23557933)
- [Plant Extracts co-treated with Resveratrol] results in decreased expression of DMBT1 mRNA (PMID 23557933)
- [Plant Extracts co-treated with Resveratrol] results in decreased expression of DMBT1L1 mRNA (PMID 23557933)
- [Plant Extracts co-treated with Resveratrol] results in decreased expression of DMBX1 mRNA (PMID 23557933)
- [Plant Extracts co-treated with Resveratrol] results in decreased expression of DMKN mRNA (PMID 23557933)
- [Plant Extracts co-treated with Resveratrol] results in decreased expression of DMRTC1 mRNA (PMID 23557933)
- [Plant Extracts co-treated with Resveratrol] results in decreased expression of DMRTC2 mRNA (PMID 23557933)
- [Plant Extracts co-treated with Resveratrol] results in increased expression of DMTF1 mRNA (PMID 23557933)
- [Plant Extracts co-treated with Resveratrol] results in increased expression of DMXL1 mRNA (PMID 23557933)
- [Plant Extracts co-treated with Resveratrol] results in increased expression of DMXL2 mRNA (PMID 23557933)
- [Plant Extracts co-treated with Resveratrol] results in decreased expression of DNAAF3 mRNA (PMID 23557933)
- [Plant Extracts co-treated with Resveratrol] results in increased expression of DNAAF9 mRNA (PMID 23557933)
- [Plant Extracts co-treated with Resveratrol] results in increased expression of DNAJA2 mRNA (PMID 23557933)
- [Plant Extracts co-treated with Resveratrol] results in decreased expression of DNAJB13 mRNA (PMID 23557933)
- [Plant Extracts co-treated with Resveratrol] results in increased expression of DNAJB14 mRNA (PMID 23557933)
- [Plant Extracts co-treated with Resveratrol] results in decreased expression of DNAJB3 mRNA (PMID 23557933)
- [Plant Extracts co-treated with Resveratrol] results in increased expression of DNAJC10 mRNA (PMID 23557933)
- [Plant Extracts co-treated with Resveratrol] results in increased expression of DNAJC16 mRNA (PMID 23557933)
- [Plant Extracts co-treated with Resveratrol] results in increased expression of DNAJC18 mRNA (PMID 23557933)
- [Plant Extracts co-treated with Resveratrol] results in increased expression of DNAJC21 mRNA (PMID 23557933)
- [Plant Extracts co-treated with Resveratrol] results in increased expression of DNAJC3 mRNA (PMID 23557933)
- [Plant Extracts co-treated with Resveratrol] results in decreased expression of DNAJC4 mRNA (PMID 23557933)
- [Plant Extracts co-treated with Resveratrol] results in increased expression of DNAJC7 mRNA (PMID 23557933)
- [Plant Extracts co-treated with Resveratrol] results in increased expression of DNAJC8 mRNA (PMID 23557933)
- [Coumestrol co-treated with Resveratrol] results in increased expression of DNAJC9 mRNA (PMID 19167446)
- [Plant Extracts co-treated with Resveratrol] results in increased expression of DNAL1 mRNA (PMID 23557933)
- [Plant Extracts co-treated with Resveratrol] results in decreased expression of DND1 mRNA (PMID 23557933)
- [Plant Extracts co-treated with Resveratrol] results in increased expression of DNM1L mRNA (PMID 23557933)
- [Coumestrol co-treated with Resveratrol] results in increased expression of DNMT1 mRNA (PMID 19167446)
- [Plant Extracts co-treated with Resveratrol] results in increased expression of DNMT1 mRNA (PMID 23557933)
- [Resveratrol co-treated with pterostilbene] results in decreased expression of DNMT1 mRNA (PMID 26459286)
- [Resveratrol co-treated with pterostilbene] results in decreased expression of DNMT3A mRNA (PMID 26459286)
- pterostilbene promotes the reaction [Resveratrol results in decreased expression of DNMT3B mRNA] (PMID 26459286)
- [Plant Extracts co-treated with Resveratrol] results in decreased expression of DOC2A mRNA (PMID 23557933)
- [Plant Extracts co-treated with Resveratrol] results in increased expression of DOCK4 mRNA (PMID 23557933)
- [Plant Extracts co-treated with Resveratrol] results in increased expression of DOCK8 mRNA (PMID 23557933)
- [Coumestrol co-treated with Resveratrol] results in increased expression of DONSON mRNA (PMID 19167446)
- [Plant Extracts co-treated with Resveratrol] results in increased expression of DOP1A mRNA (PMID 23557933)
- [Plant Extracts co-treated with Resveratrol] results in decreased expression of DPP6 mRNA (PMID 23557933)
- [Plant Extracts co-treated with Resveratrol] results in increased expression of DPP8 mRNA (PMID 23557933)
- [Plant Extracts co-treated with Resveratrol] results in decreased expression of DPPA3P2 mRNA (PMID 23557933)
- [Plant Extracts co-treated with Resveratrol] results in increased expression of DPY19L2P2 mRNA (PMID 23557933)
- [Plant Extracts co-treated with Resveratrol] results in increased expression of DPY19L3 mRNA (PMID 23557933)
- [Plant Extracts co-treated with Resveratrol] results in increased expression of DPYD mRNA (PMID 23557933)
- [Plant Extracts co-treated with Resveratrol] results in increased expression of DPYSL2 mRNA (PMID 23557933)
- [Plant Extracts co-treated with Resveratrol] results in decreased expression of DRAXIN mRNA (PMID 23557933)
- [Plant Extracts co-treated with Resveratrol] results in decreased expression of DRC8 mRNA (PMID 23557933)
- [Plant Extracts co-treated with Resveratrol] results in decreased expression of DRD1 mRNA (PMID 23557933)
- [Plant Extracts co-treated with Resveratrol] results in decreased expression of DRD2 mRNA (PMID 23557933)
- [Plant Extracts co-treated with Resveratrol] results in decreased expression of DRD4 mRNA (PMID 23557933)
- [Plant Extracts co-treated with Resveratrol] results in decreased expression of DRD5 mRNA (PMID 23557933)
- [Plant Extracts co-treated with Resveratrol] results in increased expression of DROSHA mRNA (PMID 23557933)
- [Coumestrol co-treated with Resveratrol] results in increased expression of DSCC1 mRNA (PMID 19167446)
- [Plant Extracts co-treated with Resveratrol] results in decreased expression of DSCR10 mRNA (PMID 23557933)
- [Plant Extracts co-treated with Resveratrol] results in increased expression of DSCR10 mRNA (PMID 23557933)
- [Coumestrol co-treated with Resveratrol] results in increased expression of DSN1 mRNA (PMID 19167446)
- [Plant Extracts co-treated with Resveratrol] results in increased expression of DSN1 mRNA (PMID 23557933)
- [Plant Extracts co-treated with Resveratrol] results in increased expression of DST mRNA (PMID 23557933)
- [Plant Extracts co-treated with Resveratrol] results in increased expression of DSTNP2 mRNA (PMID 23557933)
- [Coumestrol co-treated with Resveratrol] results in decreased expression of DTNA mRNA (PMID 19167446)
- [Plant Extracts co-treated with Resveratrol] results in decreased expression of DULLARD mRNA (PMID 23557933)
- [Plant Extracts co-treated with Resveratrol] results in decreased expression of DUOX1 mRNA (PMID 23557933)
- [Plant Extracts co-treated with Resveratrol] results in decreased expression of DUOXA1 mRNA (PMID 23557933)
- [Plant Extracts co-treated with Resveratrol] results in decreased expression of DUOXA2 mRNA (PMID 23557933)
- [Coumestrol co-treated with Resveratrol] results in decreased expression of DUSP1 mRNA (PMID 19167446)
- DUSP1 protein inhibits the reaction [Resveratrol results in increased activity of EGR1 protein] (PMID 25645941)
- [Coumestrol co-treated with Resveratrol] results in decreased expression of DUSP10 mRNA (PMID 19167446)
- [Plant Extracts co-treated with Resveratrol] results in decreased expression of DUSP15 mRNA (PMID 23557933)
- [Plant Extracts co-treated with Resveratrol] results in increased expression of DUSP18 mRNA (PMID 23557933)
- [Plant Extracts co-treated with Resveratrol] results in decreased expression of DUSP21 mRNA (PMID 23557933)
- [Coumestrol co-treated with Resveratrol] results in increased expression of DUT mRNA (PMID 19167446)
- [Plant Extracts co-treated with Resveratrol] results in increased expression of DUT mRNA (PMID 23557933)
- [Plant Extracts co-treated with Resveratrol] results in decreased expression of DUX4 mRNA (PMID 23557933)
- [Plant Extracts co-treated with Resveratrol] results in decreased expression of DUXA mRNA (PMID 23557933)
- [Plant Extracts co-treated with Resveratrol] results in decreased expression of DVL1 mRNA (PMID 23557933)
- [Plant Extracts co-treated with Resveratrol] results in increased expression of DYNC1H1 mRNA (PMID 23557933)
- [Plant Extracts co-treated with Resveratrol] results in increased expression of DYNC2I1 mRNA (PMID 23557933)
- [Plant Extracts co-treated with Resveratrol] results in decreased expression of DYNLL1 mRNA (PMID 23557933)
- [Plant Extracts co-treated with Resveratrol] results in decreased expression of DYNLRB1 mRNA (PMID 23557933)
- [Plant Extracts co-treated with Resveratrol] results in increased expression of DYNLT2B mRNA (PMID 23557933)
- [Coumestrol co-treated with Resveratrol] results in increased expression of DYNLT3 mRNA (PMID 19167446)
- [Lipopolysaccharides co-treated with Resveratrol] results in decreased expression of DYNLT3 mRNA (PMID 26667767)
- [Plant Extracts co-treated with Resveratrol] results in decreased expression of DYRK2 mRNA (PMID 23557933)
- [Plant Extracts co-treated with Resveratrol] results in increased expression of DYRK2 mRNA (PMID 23557933)
- [Plant Extracts co-treated with Resveratrol] results in decreased expression of DYRK3 mRNA (PMID 23557933)
- [Plant Extracts co-treated with Resveratrol] results in decreased expression of DZIP1 mRNA (PMID 23557933)
- [Plant Extracts co-treated with Resveratrol] results in decreased expression of DZIP1L mRNA (PMID 23557933)
- [Coumestrol co-treated with Resveratrol] results in increased expression of E2F1 mRNA (PMID 19167446)
- [Coumestrol co-treated with Resveratrol] results in increased expression of E2F2 mRNA (PMID 19167446)
- [Plant Extracts co-treated with Resveratrol] results in increased expression of E2F6 mRNA (PMID 23557933)
- [Coumestrol co-treated with Resveratrol] results in increased expression of E2F7 mRNA (PMID 19167446)
- [Coumestrol co-treated with Resveratrol] results in increased expression of E2F8 mRNA (PMID 19167446)
- [Plant Extracts co-treated with Resveratrol] results in decreased expression of EBF2 mRNA (PMID 23557933)
- [Plant Extracts co-treated with Resveratrol] results in decreased expression of EBF4 mRNA (PMID 23557933)
- [Plant Extracts co-treated with Resveratrol] results in increased expression of EBNA1BP2 mRNA (PMID 23557933)
- [Coumestrol co-treated with Resveratrol] results in increased expression of EBP mRNA (PMID 19167446)
- [Plant Extracts co-treated with Resveratrol] results in decreased expression of ECEL1 mRNA (PMID 23557933)
- [Plant Extracts co-treated with Resveratrol] results in decreased expression of ECEL1P2 mRNA (PMID 23557933)
- [Plant Extracts co-treated with Resveratrol] results in increased expression of ECPAS mRNA (PMID 23557933)
- [Coumestrol co-treated with Resveratrol] results in increased expression of ECT2 mRNA (PMID 19167446)
- Resveratrol inhibits the reaction [Oxygen deficiency results in increased expression of EDARADD mRNA] (PMID 23452621)
- [Plant Extracts co-treated with Resveratrol] results in increased expression of EDEM2 mRNA (PMID 23557933)
- [Plant Extracts co-treated with Resveratrol] results in increased expression of EDEM3 mRNA (PMID 23557933)
- [Coumestrol co-treated with Resveratrol] results in decreased expression of EDN1 mRNA (PMID 19167446)
- Resveratrol inhibits the reaction [Glucose results in increased expression of EDN1 mRNA] (PMID 20960276)
- Resveratrol inhibits the reaction [Hydrogen Peroxide results in increased expression of EDN1 mRNA] (PMID 11755377, 14623829, 18234130)
- Resveratrol inhibits the reaction [Hydrogen Peroxide results in increased expression of EDN1 protein] (PMID 11755377)
- Resveratrol inhibits the reaction [Hydrogen Peroxide results in increased secretion of EDN1 protein] (PMID 14623829, 20021702)
- Resveratrol inhibits the reaction [Uric Acid results in increased expression of EDN1 mRNA] (PMID 25493383)
- Resveratrol inhibits the reaction [Uric Acid results in increased expression of EDN1 protein] (PMID 25493383)
- [Plant Extracts co-treated with Resveratrol] results in decreased expression of EDN2 mRNA (PMID 23557933)
- [Plant Extracts co-treated with Resveratrol] results in increased expression of EEA1 mRNA (PMID 23557933)
- [Coumestrol co-treated with Resveratrol] results in increased expression of EED mRNA (PMID 19167446)
- [Plant Extracts co-treated with Resveratrol] results in increased expression of EED mRNA (PMID 23557933)
- [Plant Extracts co-treated with Resveratrol] results in increased expression of EEF1A1 mRNA (PMID 23557933)
- [Plant Extracts co-treated with Resveratrol] results in increased expression of EEF1AKMT2 mRNA (PMID 23557933)
- [Plant Extracts co-treated with Resveratrol] results in increased expression of EEIG2 mRNA (PMID 23557933)
- [Plant Extracts co-treated with Resveratrol] results in increased expression of EFCAB7 mRNA (PMID 23557933)
- [Plant Extracts co-treated with Resveratrol] results in decreased expression of EFCC1 mRNA (PMID 23557933)
- [Plant Extracts co-treated with Resveratrol] results in decreased expression of EFEMP1 mRNA (PMID 23557933)
- [Coumestrol co-treated with Resveratrol] results in decreased expression of EFHD1 mRNA (PMID 19167446)
- [Plant Extracts co-treated with Resveratrol] results in decreased expression of EFHD1 mRNA (PMID 23557933)
- [Plant Extracts co-treated with Resveratrol] results in decreased expression of EFHD2 mRNA (PMID 23557933)
- [Plant Extracts co-treated with Resveratrol] results in increased expression of EFL1 mRNA (PMID 23557933)
- [Coumestrol co-treated with Resveratrol] results in decreased expression of EFNA1 mRNA (PMID 19167446)
- [Coumestrol co-treated with Resveratrol] results in decreased expression of EFNB2 mRNA (PMID 19167446)
- [Plant Extracts co-treated with Resveratrol] results in increased expression of EFR3A mRNA (PMID 23557933)
- EGF protein inhibits the reaction [Resveratrol inhibits the reaction [TP53 protein binds to MDM2 protein]] (PMID 15542774)
- EGF protein inhibits the reaction [Resveratrol results in decreased phosphorylation of EGFR protein] (PMID 20729295)
- EGF protein inhibits the reaction [Resveratrol results in decreased phosphorylation of ERBB2 protein] (PMID 20729295)
- EGF protein inhibits the reaction [Resveratrol results in increased expression of FOS mRNA] (PMID 15542774)
- EGF protein inhibits the reaction [Resveratrol results in increased expression of JUN mRNA] (PMID 15542774)
- EGF protein inhibits the reaction [Resveratrol results in increased phosphorylation of and results in increased activity of and results in increased localization of MAPK1 protein] (PMID 15542774)
- EGF protein inhibits the reaction [Resveratrol results in increased phosphorylation of and results in increased activity of and results in increased localization of MAPK3 protein] (PMID 15542774)
- EGF protein inhibits the reaction [Resveratrol results in increased phosphorylation of and results in increased activity of and results in increased localization of TP53 protein] (PMID 15542774)
- Gefitinib promotes the reaction [Resveratrol inhibits the reaction [EGF protein results in increased expression of MMP9 mRNA]] (PMID 23127547)
- Gefitinib promotes the reaction [Resveratrol inhibits the reaction [EGF protein results in increased expression of PLAU mRNA]] (PMID 23127547)
- midostaurin inhibits the reaction [EGF protein inhibits the reaction [Resveratrol results in increased phosphorylation of and results in increased activity of and results in increased localization of TP53 protein]] (PMID 15542774)
- PRKCA protein affects the reaction [EGF protein inhibits the reaction [Resveratrol results in increased phosphorylation of and results in increased activity of and results in increased localization of MAPK1 protein]] (PMID 15542774)
- PRKCA protein affects the reaction [EGF protein inhibits the reaction [Resveratrol results in increased phosphorylation of and results in increased activity of and results in increased localization of MAPK3 protein]] (PMID 15542774)
- PRKCA protein affects the reaction [EGF protein inhibits the reaction [Resveratrol results in increased phosphorylation of and results in increased activity of and results in increased localization of TP53 protein]] (PMID 15542774)
- Resveratrol inhibits the reaction [EGF protein results in increased expression of MMP9 mRNA] (PMID 23127547)
- Resveratrol inhibits the reaction [EGF protein results in increased expression of PLAU mRNA] (PMID 23127547)
- Resveratrol inhibits the reaction [EGF protein results in increased phosphorylation of and results in increased activity of MAPK1 protein] (PMID 14739659)
- Resveratrol inhibits the reaction [EGF protein results in increased phosphorylation of and results in increased activity of MAPK3 protein] (PMID 14739659)
- Resveratrol inhibits the reaction [EGF protein results in increased phosphorylation of PDPK1 protein] (PMID 16343977)
- Resveratrol promotes the reaction [EGF protein results in increased phosphorylation of EGFR protein] (PMID 16343977)
- Resveratrol promotes the reaction [Gefitinib inhibits the reaction [EGF protein results in increased expression of MMP9 mRNA]] (PMID 23127547)
- Resveratrol promotes the reaction [Gefitinib inhibits the reaction [EGF protein results in increased expression of PLAU mRNA]] (PMID 23127547)
- Staurosporine inhibits the reaction [EGF protein inhibits the reaction [Resveratrol inhibits the reaction [TP53 protein binds to MDM2 protein]]] (PMID 15542774)
- Staurosporine inhibits the reaction [EGF protein inhibits the reaction [Resveratrol results in increased phosphorylation of and results in increased activity of and results in increased localization of MAPK1 protein]] (PMID 15542774)
- Staurosporine inhibits the reaction [EGF protein inhibits the reaction [Resveratrol results in increased phosphorylation of and results in increased activity of and results in increased localization of MAPK3 protein]] (PMID 15542774)
- Staurosporine inhibits the reaction [EGF protein inhibits the reaction [Resveratrol results in increased phosphorylation of and results in increased activity of and results in increased localization of TP53 protein]] (PMID 15542774)
- [Plant Extracts co-treated with Resveratrol] results in decreased expression of EGFL7 mRNA (PMID 23557933)
- PD168393 inhibits the reaction [Resveratrol results in increased phosphorylation of EGFR protein] (PMID 23527233)
- [Plant Extracts co-treated with Resveratrol] results in decreased expression of EGFR mRNA (PMID 23557933)
- [Resveratrol binds to EGFR protein] which results in decreased phosphorylation of EGFR protein (PMID 20729295)
- Resveratrol inhibits the reaction [EGR protein results in increased phosphorylation of EGFR protein] (PMID 23127547)
- Resveratrol inhibits the reaction [lysophosphatidic acid results in increased phosphorylation of EGFR protein] (PMID 23127547)
- Resveratrol inhibits the reaction [TGFA protein affects the localization of EGFR protein] (PMID 21967610)
- Resveratrol results in decreased expression of and results in decreased phosphorylation of EGFR protein (PMID 25063218)
- [Resveratrol results in increased activity of SIRT1 protein] which results in decreased expression of EGLN1 protein (PMID 22245592)
- 2-(2-amino-3-methoxyphenyl)-4H-1-benzopyran-4-one inhibits the reaction [Resveratrol results in increased expression of and results in increased activity of EGR1 protein] (PMID 25645941)
- 2-(2-amino-3-methoxyphenyl)-4H-1-benzopyran-4-one inhibits the reaction [Resveratrol results in increased expression of EGR1 mRNA] (PMID 12482581, 12690110)
